EC 1.1.3.13: alcohol oxidase (BRENDA) (part 5 of 5)

Protein in Levilactobacillus brevis: studied in [Aalbers 2019]
Substrates and products in Levilactobacillus brevis: cyclohexanol + O2 -> cyclohexanal + H2O2 [Aalbers 2019]; rac-1-phenylethanol + O2 -> acetophenone + H2O2 [Aalbers 2019]
KM in Levilactobacillus brevis: 29 mM for Cyclohexanol (fusion protein with phenylacetone monooxygenase, pH 7.5, 25°C) [Aalbers 2019]; 31 mM for Cyclohexanol (wild-type, pH 7.5, 25°C) [Aalbers 2019]
kcat in Levilactobacillus brevis: 2 s-1 for Cyclohexanol (fusion protein with phenylacetone monooxygenase, pH 7.5, 25°C) [Aalbers 2019]; 2.2 s-1 for Cyclohexanol (wild-type, pH 7.5, 25°C) [Aalbers 2019]
kcat/KM in Levilactobacillus brevis: 0.069 mM-1 s-1 for Cyclohexanol (fusion protein with phenylacetone monooxygenase, pH 7.5, 25°C) [Aalbers 2019]; 0.071 mM-1 s-1 for Cyclohexanol (wild-type, pH 7.5, 25°C) [Aalbers 2019]
Variants in Levilactobacillus brevis: alcohol dehydrogenase is expressed with a thermostable NADPH-oxidase fusion partner (phenylacetone monooxygenase C65D) and purified. The resulting bifunctional biocatalyst retains the catalytic properties of the individual enzymes, and acts essentially like alcohol oxidase, while merely requiring a catalytic amount of NADP+ [Aalbers 2019]
Cloning in Levilactobacillus brevis: expression in Escherichia coli [Aalbers 2019]
Application in Levilactobacillus brevis: synthesis (expression of alcohol dehydrogenase with a thermostable NADPH-oxidase fusion partner (phenylacetone monooxygenase C65D). The resulting bifunctional biocatalysts retains the catalytic properties of the individual enzymes, and acts essentially like alcohol oxidases, while merely requiring a catalytic amount of NADP+) [Aalbers 2019]

Protein in Fungi: indigenous, filamentous fungus isolated from petroleum-contaminated soils,growth on decane or hexadecane, two isoforms [Alvarado-Caudillo 2002]
Substrates and products in Fungi: hexadecanol + O2 -> hexadecanal + H2O2 (62% of the activity with methanol) [Alvarado-Caudillo 2002]; isoamyl alcohol + O2 -> 3-methylbutanal + H2O2 [Alvarado-Caudillo 2002]; methanol + O2 -> formaldehyde + H2O2 (best substrate) [Alvarado-Caudillo 2002]; pentan-1-ol + O2 -> pentanal + H2O2 (50% of the activity with methanol) [Alvarado-Caudillo 2002]; pentan-2-ol + O2 -> pentanone + H2O2 (56% of the activity with methanol) [Alvarado-Caudillo 2002]
KM in Fungi: 0.0005 mM for hexadecanol (pH 7.5, 25°C) [Alvarado-Caudillo 2002]; 89.58 mM for methanol (pH 7.5, 25°C) [Alvarado-Caudillo 2002]
Specific activity in Fungi: 1.62 µmol/min/mg (substrate hexadecanol, pH 7.5, 25°C) [Alvarado-Caudillo 2002]; 1.86 µmol/min/mg (substrate hexadecanol, pH 7.5, 25°C) [Alvarado-Caudillo 2002]
Source tissue in Fungi: mycelium [Alvarado-Caudillo 2002]

Protein in Thermoanaerobacter brockii: studied in [Aalbers 2019]
Substrates and products in Thermoanaerobacter brockii: cyclohexanol + O2 -> cyclohexanal + H2O2 [Aalbers 2019]
KM in Thermoanaerobacter brockii: 3.7 mM for Cyclohexanol (wild-type, pH 7.5, 25°C) [Aalbers 2019]; 5.8 mM for Cyclohexanol (fusion protein with phenylacetone monooxygenase, pH 7.5, 25°C) [Aalbers 2019]
kcat in Thermoanaerobacter brockii: 5.7 s-1 for Cyclohexanol (fusion protein with phenylacetone monooxygenase, pH 7.5, 25°C) [Aalbers 2019]; 8.3 s-1 for Cyclohexanol (wild-type, pH 7.5, 25°C) [Aalbers 2019]
kcat/KM in Thermoanaerobacter brockii: 0.98 mM-1 s-1 for Cyclohexanol (fusion protein with phenylacetone monooxygenase, pH 7.5, 25°C) [Aalbers 2019]; 2.2 mM-1 s-1 for Cyclohexanol (wild-type, pH 7.5, 25°C) [Aalbers 2019]
Variants in Thermoanaerobacter brockii: alcohol dehydrogenase is expressed with a thermostable NADPH-oxidase fusion partner (phenylacetone monooxygenase C65D) and purified. The resulting bifunctional biocatalyst retains the catalytic properties of the individual enzymes, and acts essentially like alcohol oxidase, while merely requiring a catalytic amount of NADP+ [Aalbers 2019]
Cloning in Thermoanaerobacter brockii: expression in Escherichia coli [Aalbers 2019]
Application in Thermoanaerobacter brockii: synthesis (expression of alcohol dehydrogenase with a thermostable NADPH-oxidase fusion partner (phenylacetone monooxygenase C65D). The resulting bifunctional biocatalysts retains the catalytic properties of the individual enzymes, and acts essentially like alcohol oxidases, while merely requiring a catalytic amount of NADP+) [Aalbers 2019]

Protein in Fulvia fulva: gene AOX1 [Ozimek 2005]
Natural substrates and products in Fulvia fulva: methanol + O2 -> formaldehyde + H2O2 [Ozimek 2005]
Cofactors in Fulvia fulva: FAD (one prosthetic group per subunit, a flavoprotein) [Ozimek 2005]
Activators (+) in Fulvia fulva: induced by carbon starvation and during later stages of infection, deletion results in reduced pathogenicity [Ozimek 2005]
Localisation in Fulvia fulva: peroxisome [Ozimek 2005]
Source tissue in Fulvia fulva: schematic overview of the biosynthetic pathway of the enzyme [Ozimek 2005]
Subunits in Fulvia fulva: octamer [Ozimek 2005]
Molecular weight in Fulvia fulva: 600000 Da (about) [Ozimek 2005]

Protein in Ogataea pini: gene AOX1 [Ozimek 2005]
Natural substrates and products in Ogataea pini: methanol + O2 -> formaldehyde + H2O2 [Ozimek 2005]; the enzyme is the key enzyme of methanol metabolism in methylotrophic yeast species, overview [Ozimek 2005]
Cofactors in Ogataea pini: FAD (one prosthetic group per subunit, a flavoprotein) [Ozimek 2005]
Localisation in Ogataea pini: peroxisome [Ozimek 2005]
Source tissue in Ogataea pini: schematic overview of the biosynthetic pathway of the enzyme [Ozimek 2005]
Subunits in Ogataea pini: octamer [Ozimek 2005]
Molecular weight in Ogataea pini: 600000 Da (about) [Ozimek 2005]

Protein in Penicillium chrysogenum: gene AOX [Ozimek 2005]
Natural substrates and products in Penicillium chrysogenum: methanol + O2 -> formaldehyde + H2O2 [Ozimek 2005]
Cofactors in Penicillium chrysogenum: FAD (one prosthetic group per subunit, a flavoprotein) [Ozimek 2005]
Activators (+) in Penicillium chrysogenum: induced under conditions of penicillin production [Ozimek 2005]
Localisation in Penicillium chrysogenum: peroxisome [Ozimek 2005]
Source tissue in Penicillium chrysogenum: schematic overview of the biosynthetic pathway of the enzyme [Ozimek 2005]
Subunits in Penicillium chrysogenum: octamer [Ozimek 2005]
Molecular weight in Penicillium chrysogenum: 600000 Da (about) [Ozimek 2005]

Protein in Phanerodontia chrysosporium K-3: studied in [Eriksson 1988, Nishida 1987]
Natural substrates and products in Phanerodontia chrysosporium K-3: methanol + O2 -> formaldehyde + H2O2 (key enzyme of methanol metabolism) [Eriksson 1988, Nishida 1987]
Substrates and products in Phanerodontia chrysosporium K-3: ethanol + O2 -> acetaldehyde + H2O2 (92% of the activity with methanol) [Eriksson 1988, Nishida 1987]; methanol + O2 -> formaldehyde + H2O2 [Eriksson 1988, Nishida 1987]; n-butanol + O2 -> n-butanal + H2O2 (10.6% of the activity with methanol) [Eriksson 1988]; n-propanol + O2 -> n-propanal + H2O2 [Eriksson 1988, Nishida 1987]; isopropanol + O2 -> 2-propanone + H2O2 [Nishida 1987]

Protein in Candida tropicalis: gene faot [Cheng 2005]
Natural substrates and products in Candida tropicalis: FAO1 is a c-type haemoprotein and plays an important role in long chain fatty acid metabolism, overview [Cheng 2005]
Cofactors in Candida tropicalis: flavin (dependent on) [Cheng 2005]
Localisation in Candida tropicalis: membrane (bound) [Cheng 2005]
Variants in Candida tropicalis: construction of an inactive double-knockout mutant of FAO1 by gene deletion, the mutant is incapable to grow on octadecane, but grows well on oleic acid, palmitic acid, and shorter chain alkanes/fatty acids, overview, an additional spontenaous mutation of the double mutant leads to loss of the ability to grow on oleic acid and hexadecane [Cheng 2005]
Names used in Candida tropicalis: FAO1 [Cheng 2005]; long chain fatty alcohol oxidase [Cheng 2005]

Protein in Aspergillus ochraceus AIU 031: AIU 031 [Isobe 2007a, Isobe 2007b]
Substrates and products in Aspergillus ochraceus AIU 031: ethanol + O2 -> acetaldehyde + H2O2 [Isobe 2007a]; 1-butanol + O2 -> n-butanal + H2O2 (49% of the activity with methanol) [Isobe 2007b]; 1-propanol + O2 -> n-propanal + H2O2 (66% of the activity with methanol) [Isobe 2007b]; ethanol + O2 -> acetaldehyde + H2O2 (97% of the activity with methanol) [Isobe 2007b]; ethylene glycol + O2 -> ? (12% of the activity with methanol) [Isobe 2007b]; methanol + O2 -> formaldehyde + H2O2 [Isobe 2007b]

Protein in Polyporus obtusus / Radulodon casearius: studied in [Janssen 1975]
Natural substrates and products in Polyporus obtusus / Radulodon casearius: methanol + O2 -> formaldehyde + H2O2 (key enzyme of methanol metabolism) [Janssen 1975]
Substrates and products in Polyporus obtusus / Radulodon casearius: ethanol + O2 -> acetaldehyde + H2O2 [Janssen 1975]; methanol + O2 -> formaldehyde + H2O2 [Janssen 1975]
Cofactors in Polyporus obtusus / Radulodon casearius: FAD [Janssen 1975]
Source tissue in Polyporus obtusus / Radulodon casearius: mycelium [Janssen 1975]

Protein in Candida sp. (in: Saccharomycetales) 25-A: studied in [Yamada 1979]
Natural substrates and products in Candida sp. (in: Saccharomycetales) 25-A: methanol + O2 -> formaldehyde + H2O2 (key enzyme of methanol metabolism) [Yamada 1979]
Substrates and products in Candida sp. (in: Saccharomycetales) 25-A: 1-pentanol + O2 -> n-pentanal + H2O2 (21% of the activity with methanol) [Yamada 1979]; ethanol + O2 -> acetaldehyde + H2O2 (82% of the activity with methanol) [Yamada 1979]; methanol + O2 -> formaldehyde + H2O2 [Yamada 1979]; n-propanol + O2 -> n-propanal + H2O2 (38% of the activity with methanol) [Yamada 1979]

Protein in [Candida] methanosorbosa M-2003: M-2003 [Suye 1997]
Substrates and products in [Candida] methanosorbosa M-2003: 1-pentanol + O2 -> n-pentanal + H2O2 (33.5% of the activity with methanol) [Suye 1997]; 2-butanol + O2 -> 2-butanone + H2O2 (3.5% of the activity with methanol) [Suye 1997]; benzyl alcohol + O2 -> benzaldehyde + H2O2 (21.3% of the activity with methanol) [Suye 1997]; ethanol + O2 -> acetaldehyde + H2O2 (97.8% of the activity with methanol) [Suye 1997]; methanol + O2 -> formaldehyde + H2O2 [Suye 1997]

Protein in Thermoascus aurantiacus NBRC 31693: thermophilic fungus [Ko 2005]
Natural substrates and products in Thermoascus aurantiacus NBRC 31693: methanol + O2 -> formaldehyde + H2O2 [Ko 2005]
Substrates and products in Thermoascus aurantiacus NBRC 31693: 2-propanol + O2 -> acetone + H2O2 (low activity with the extracellular enzyme) [Ko 2005]; benzyl alcohol + O2 -> benzaldehyde + H2O2 (extracellular enzyme, no activity with the intracellular enzyme) [Ko 2005]; methanol + O2 -> formaldehyde + H2O2 (intra- and extracellular enzymes) [Ko 2005]; substrate specificities of intra- and extracellular enzymes, overview, no activity by both with 2-butanol, 2-methyl-1-propanol, and glycerol [Ko 2005]

Protein in [Candida] sithepensis: isolated in Thailand [Srisuk 2006]
Natural substrates and products in [Candida] sithepensis: methanol + O2 -> formaldehyde + H2O2 [Srisuk 2006]
Source tissue in [Candida] sithepensis: optimization of growth conditions, best at 37°C and 0.25% methanol, inhibition of growth above 40°C and at 2% methanol [Srisuk 2006]
Cloning in [Candida] sithepensis: two genes AOD1 and AOD2, DNA sequence determination and analysis [Srisuk 2006]
Application in [Candida] sithepensis: analysis (the enzyme is useful for construction of ethanol biosensors) [Srisuk 2006]
Names used in [Candida] sithepensis: AOd [Srisuk 2006]

Protein in Penicillium purpurescens AIU 063: studied in [Isobe 2009]
Substrates and products in Penicillium purpurescens AIU 063: ethanol + O2 -> acetaldehyde + H2O2 [Isobe 2009]; ethylene glycol + O2 -> ? + H2O2 [Isobe 2009]; formaldehyde + O2 -> formic acid + H2O2 [Isobe 2009]; methanol + O2 -> formaldehyde + H2O2 [Isobe 2009]; oxidizes short-chain primary alcohols and ethylene glycol in a medium containing not only methanol, but also ethanol, ethylene glycol, glycerol or glucose. No activity with 1,2-propanediol and 1,3-propanediol or acetaldehyde [Isobe 2009]

Protein in Comamonas sp. UVS: studied in [Jadhav 2009]
Natural substrates and products in Comamonas sp. UVS: isopropanol + O2 -> 2-propanone + H2O2 [Jadhav 2009]
Substrates and products in Comamonas sp. UVS: ethanol + O2 -> acetaldehyde + H2O2 [Jadhav 2009]; indole + O2 -> ? [Jadhav 2009]; L-DOPA + O2 -> ? [Jadhav 2009]; n-propanol + O2 -> n-propanal + H2O2 (maximum specific activity with n-propanol) [Jadhav 2009]

Protein in Komagataella pastoris GS115: studied in [Liu 2012]
Substrates and products in Komagataella pastoris GS115: 1,3-butylene glycol + O2 -> ? + H2O2 [Liu 2012]; ethanol + O2 -> acetaldehyde + H2O2 [Liu 2012]; hexanol + O2 -> hexanal + H2O2 [Liu 2012]; methanol + O2 -> formaldehyde + H2O2 [Liu 2012]; n-butanol + O2 -> butanal + H2O2 [Liu 2012]

Protein in Phanerodontia chrysosporium DSMZ 1547: studied in [Linke 2014]
Substrates and products in Phanerodontia chrysosporium DSMZ 1547: 1-propanol + O2 -> n-propanal + H2O2 (27% activity compared to methanol) [Linke 2014]; ethanol + O2 -> acetaldehyde + H2O2 (60% activity compared to methanol) [Linke 2014]; glycerol + O2 -> glyceraldehyde + H2O2 (17% activity compared to methanol) [Linke 2014]; methanol + O2 -> formaldehyde + H2O2 (100% activity) [Linke 2014]; n-pentanol + O2 -> n-pentanal + H2O2 (13% activity compared to methanol) [Linke 2014]

Protein in Komagataella pastoris IFP 206: studied in [Couderc 1980]
Natural substrates and products in Komagataella pastoris IFP 206: methanol + O2 -> formaldehyde + H2O2 (key enzyme of methanol metabolism) [Couderc 1980]
Substrates and products in Komagataella pastoris IFP 206: ethanol + O2 -> acetaldehyde + H2O2 (82% of the activity with methanol) [Couderc 1980]; methanol + O2 -> formaldehyde + H2O2 [Couderc 1980]; n-propanol + O2 -> n-propanal + H2O2 (43% of the activity with methanol) [Couderc 1980]

Protein in Ogataea siamensis: isolated in Thailand [Srisuk 2006]
Natural substrates and products in Ogataea siamensis: methanol + O2 -> formaldehyde + H2O2 [Srisuk 2006]
Source tissue in Ogataea siamensis: optimization of growth conditions, best at 34°C and 0.25% methanol, inhibition of growth above 37°C and at 2% methanol [Srisuk 2006]
Cloning in Ogataea siamensis: single gene AOD, DNA sequence determination and analysis [Srisuk 2006]
Names used in Ogataea siamensis: AOd [Srisuk 2006]

Protein in Paecilomyces variotii RI017: isolated as a formaldehyde-resistant fungus from wastewater containing formaldehyde [Kondo 2008]
Substrates and products in Paecilomyces variotii RI017: ethanol + O2 -> acetaldehyde + H2O2 (106% of the activity with methanol) [Kondo 2008]; formaldehyde + O2 -> formic acid + H2O2 (28% of the activity with methanol) [Kondo 2008]; methanol + O2 -> formaldehyde + H2O2 [Kondo 2008]; n-propanol + O2 -> n-propanal + H2O2 (33% of the activity with methanol) [Kondo 2008]

Protein in Starmerella bombicola: A0A024FB95 [Takahashi 2019]
Substrates and products in Starmerella bombicola: 1-tetradecanol + O2 -> tetradecanal + H2O2 [Takahashi 2019]; no substrates: 2-dodecanol, 2-tetradecanol, 7-tetradecanol, 2-hexadecanol or secondary alcohols [Takahashi 2019]
Function in Starmerella bombicola: physiological function (a FAO1 mutant is unable to grow with secondary alcohols, but has very low activity toward secondary alcohols. Alkyl polyglucosides hydroxylated at the omega position in the alkyl chain of the secondary alcohol are observed in the FAO1 mutant. In the double mutant of FAO1 and hydroxy fatty acid glycosyltransferase UGTA1, accumulation of 1,13-tetradecandiol and 2,13-tetradecandiol is observed. Hydroxylation occurs first at the omega and omega-1 positions in the secondary alcohol metabolism of Starmerella bombicola, followed by primary alcohol oxidation) [Takahashi 2019]
Names used in Starmerella bombicola: FAO1 [Takahashi 2019]

Protein in Basidiomycota B191039: studied in [Janssen 1975]
Natural substrates and products in Basidiomycota B191039: methanol + O2 -> formaldehyde + H2O2 (key enzyme of methanol metabolism) [Janssen 1975]
Substrates and products in Basidiomycota B191039: ethanol + O2 -> acetaldehyde + H2O2 [Janssen 1975]; methanol + O2 -> formaldehyde + H2O2 [Janssen 1975]

Protein in Ogataea glucozyma: AOD1 (A5LGE9) (fragment) [Ito 2007]
Natural substrates and products in Ogataea glucozyma: AOD isozymes and second AOD genes distribute widely in several methylotrophic yeasts in the natural environment, and second AOD genes may have evolved as methylotrophic genes that can adapt to the environmental conditions of higher methanol concentrations [Ito 2007]
Application in Ogataea glucozyma: analysis (AOD gene and isozyme structure may be used as a basis for reclassification of the methylotrophic yeasts) [Ito 2007]
Names used in Ogataea glucozyma: AOd [Ito 2007]

Protein in Ogataea henricii: AOD1 (A5LGF0) (fragment) [Ito 2007]
Natural substrates and products in Ogataea henricii: AOD isozymes and second AOD genes distribute widely in several methylotrophic yeasts in the natural environment, and second AOD genes may have evolved as methylotrophic genes that can adapt to the environmental conditions of higher methanol concentrations [Ito 2007]
Application in Ogataea henricii: analysis (AOD gene and isozyme structure may be used as a basis for reclassification of the methylotrophic yeasts) [Ito 2007]
Names used in Ogataea henricii: AOd [Ito 2007]

Protein in Ogataea methylovora: AOD1 (A5LGE3) (fragment) [Ito 2007]
Natural substrates and products in Ogataea methylovora: AOD isozymes and second AOD genes distribute widely in several methylotrophic yeasts in the natural environment, and second AOD genes may have evolved as methylotrophic genes that can adapt to the environmental conditions of higher methanol concentrations [Ito 2007]
Application in Ogataea methylovora: analysis (AOD gene and isozyme structure may be used as a basis for reclassification of the methylotrophic yeasts) [Ito 2007]
Names used in Ogataea methylovora: AOd [Ito 2007]

Protein in Ogataea minuta: AOD1 (A5LGE4), AOD1 (A5LGF1) (AOD1 (A5LGF1): fragment; var. minuta) [Ito 2007]
Natural substrates and products in Ogataea minuta: AOD isozymes and second AOD genes distribute widely in several methylotrophic yeasts in the natural environment, and second AOD genes may have evolved as methylotrophic genes that can adapt to the environmental conditions of higher methanol concentrations [Ito 2007]
Application in Ogataea minuta: analysis (AOD gene and isozyme structure may be used as a basis for reclassification of the methylotrophic yeasts) [Ito 2007]
Names used in Ogataea minuta: AOd [Ito 2007]

Protein in Ogataea naganishii: AOD1 (A5LGF2) (fragment) [Ito 2007]
Natural substrates and products in Ogataea naganishii: AOD isozymes and second AOD genes distribute widely in several methylotrophic yeasts in the natural environment, and second AOD genes may have evolved as methylotrophic genes that can adapt to the environmental conditions of higher methanol concentrations [Ito 2007]
Application in Ogataea naganishii: analysis (AOD gene and isozyme structure may be used as a basis for reclassification of the methylotrophic yeasts) [Ito 2007]
Names used in Ogataea naganishii: AOd [Ito 2007]

Protein in Ogataea philodendri: AOD1 (A5LGF3) (fragment) [Ito 2007]
Natural substrates and products in Ogataea philodendri: AOD isozymes and second AOD genes distribute widely in several methylotrophic yeasts in the natural environment, and second AOD genes may have evolved as methylotrophic genes that can adapt to the environmental conditions of higher methanol concentrations [Ito 2007]
Application in Ogataea philodendri: analysis (AOD gene and isozyme structure may be used as a basis for reclassification of the methylotrophic yeasts) [Ito 2007]
Names used in Ogataea philodendri: AOd [Ito 2007]

Protein in Ogataea pignaliae: AOD1 (A5LGE1), AOD2 (A5LGE2) (AOD1 (A5LGE1): fragment; AOD2 (A5LGE2): fragment) [Ito 2007]
Natural substrates and products in Ogataea pignaliae: AOD isozymes and second AOD genes distribute widely in several methylotrophic yeasts in the natural environment, and second AOD genes may have evolved as methylotrophic genes that can adapt to the environmental conditions of higher methanol concentrations [Ito 2007]
Application in Ogataea pignaliae: analysis (AOD gene and isozyme structure may be used as a basis for reclassification of the methylotrophic yeasts) [Ito 2007]
Names used in Ogataea pignaliae: AOd [Ito 2007]

Protein in Ogataea trehalophila: AOD1 (A5LGF4) (fragment) [Ito 2007]
Natural substrates and products in Ogataea trehalophila: AOD isozymes and second AOD genes distribute widely in several methylotrophic yeasts in the natural environment, and second AOD genes may have evolved as methylotrophic genes that can adapt to the environmental conditions of higher methanol concentrations [Ito 2007]
Application in Ogataea trehalophila: analysis (AOD gene and isozyme structure may be used as a basis for reclassification of the methylotrophic yeasts) [Ito 2007]
Names used in Ogataea trehalophila: AOd [Ito 2007]

Protein in Ogataea wickerhamii: AOD1 (A5LGE8) (fragment) [Ito 2007]
Natural substrates and products in Ogataea wickerhamii: AOD isozymes and second AOD genes distribute widely in several methylotrophic yeasts in the natural environment, and second AOD genes may have evolved as methylotrophic genes that can adapt to the environmental conditions of higher methanol concentrations [Ito 2007]
Application in Ogataea wickerhamii: analysis (AOD gene and isozyme structure may be used as a basis for reclassification of the methylotrophic yeasts) [Ito 2007]
Names used in Ogataea wickerhamii: AOd [Ito 2007]

Protein in [Candida] sonorensis: AOD1 (A5LGD9), AOD2 (A5LGE0) (AOD1 (A5LGD9): fragment; AOD2 (A5LGE0): fragment) [Ito 2007]
Natural substrates and products in [Candida] sonorensis: AOD isozymes and second AOD genes distribute widely in several methylotrophic yeasts in the natural environment, and second AOD genes may have evolved as methylotrophic genes that can adapt to the environmental conditions of higher methanol concentrations [Ito 2007]
Application in [Candida] sonorensis: analysis (AOD gene and isozyme structure may be used as a basis for reclassification of the methylotrophic yeasts) [Ito 2007]
Names used in [Candida] sonorensis: AOd [Ito 2007]

Protein in Achatina achatina / Arion ater / Lissachatina fulica: studied in [Grewal 2000]
Substrates and products in Achatina achatina / Arion ater / Lissachatina fulica: methanol + O2 -> formaldehyde + H2O2 [Grewal 2000]
Source tissue in Achatina achatina / Arion ater / Lissachatina fulica: digestive gland [Grewal 2000]

Protein in Hansenula sp.: studied in [Lopez-Gallego 2007]
Thermal stability in Hansenula sp.: 45 °C (pH 7, 10 mM sodium phosphate, about 40% loss of activity after 3 h, about 40% loss of activity after 6 h, about 70% loss of activity after 23 h. Stabilizing immobilization by ionic adsorption on agarose coated with 600 kDa polyethylenimine. The adsorption of the proteins on the polymeric bed allows the stabilization of the quaternary structure. The effect of the enzyme concentration on thermal enzyme stability disappears in these immobilized preparations. A high stability is obtained without a significant decrease in enzyme activity during immobilization (recovered activity was over 50%)) [Lopez-Gallego 2007]
Stability in Hansenula sp.: stabilizing immobilization by ionic adsorption on agarose coated with 600 kDa polyethylenimine. The adsorption of the proteins on the polymeric bed allows the stabilization of the quaternary structure. The effect of the enzyme concentration on thermal enzyme stability disappears in these immobilized preparations. A high stability is obtained without a significant decrease in enzyme activity during immobilization (recovered activity was over 50%) [Lopez-Gallego 2007]

Protein in Kuraishia capsulata: AOD1 (A5LGE7) (fragment) [Ito 2007]
Natural substrates and products in Kuraishia capsulata: AOD isozymes and second AOD genes distribute widely in several methylotrophic yeasts in the natural environment, and second AOD genes may have evolved as methylotrophic genes that can adapt to the environmental conditions of higher methanol concentrations [Ito 2007]
Application in Kuraishia capsulata: analysis (AOD gene and isozyme structure may be used as a basis for reclassification of the methylotrophic yeasts) [Ito 2007]

Protein in [Candida] succiphila: AOD1 (A5LGE6) (fragment) [Ito 2007]
Natural substrates and products in [Candida] succiphila: AOD isozymes and second AOD genes distribute widely in several methylotrophic yeasts in the natural environment, and second AOD genes may have evolved as methylotrophic genes that can adapt to the environmental conditions of higher methanol concentrations [Ito 2007]
Application in [Candida] succiphila: analysis (AOD gene and isozyme structure may be used as a basis for reclassification of the methylotrophic yeasts) [Ito 2007]

Protein in Ogataea angusta DL-1: studied in [Mincey 1980]
Substrates and products in Ogataea angusta DL-1: methanol + O2 -> formaldehyde + H2O2 [Mincey 1980]

Protein in Komagataella pastoris X33: AOX1 (P04842) [Koch 2016]
Substrates and products in Komagataella pastoris X33: methanol + O2 -> formaldehyde + H2O2 [Koch 2016]

Protein in Komagataella phaffii GS115: AOX1 (P04842) [Cajnko 2020]
Substrates and products in Komagataella phaffii GS115: enzyme is able to oxidize 5-(hydroxymethyl)furfural, yielding furan-2,5-dicarbaldehyde, reaction of EC 1.1.3.47 [Cajnko 2020]

Protein in Ogataea angusta NCYC 495: studied in [Kim 2011]

Protein in Komagataella phaffii ATCC 76273: AOX1 (F2QY27) [Portela 2018]

References:
[Janssen 1975] Janssen, F.W.; Kerwin, R.M.; Ruelius, H.W. Alcohol oxidase from basidiomycetes (1975), Methods Enzymol., 41B, 364-369.
[Yamada 1979] Yamada, H.; Shin, K.C.; Kato, N.; Shimizu, S.; Tani, Y. Purification and characterization of alcohol oxidase from Candida 25-A (1979), Agric. Biol. Chem., 43, 877-878.
[Couderc 1980] Couderc, R.; Baratti, J. Oxidation of methanol by the yeast, Pichia pastoris. Purification and properties of the alcohol oxidase (1980), Agric. Biol. Chem., 44, 2279-2289.
[Eriksson 1988] Eriksson, K.E.; Nishida, A. Methanol oxidase of Phanerochaete chrysosporium (1988), Methods Enzymol., 161, 322-326.
[Nishida 1987] Nishida, A.; Eriksson, K.E. Formation, purification, and partial characterization of methanol oxidase, a H2O2-producing enzyme in Phanerochaete chrysosporium (1987), Biotechnol. Appl. Biochem., 9, 325-338.
[Mincey 1980] Mincey, T.; Tayrtien, G.; Mildvan, A.S.; Abeles, R.H. Presence of a flavin semiquinone in methanol oxidase (1980), Proc. Natl. Acad. Sci. USA, 77, 7099-7101.
[Grewal 2000] Grewal, N.; Parveen, Z.; Large, A.; Perry, C.; Connock, M. Gastropod mollusc aliphatic alcohol oxidase: subcellular localisation and properties (2000), Comp. Biochem. Physiol. B, 125, 543-554.
[Suye 1997] Suye, S. Purification and properties of alcohol oxidase from Candida methanosorbosa M-2003 (1997), Curr. Microbiol., 34, 374-377.
[Alvarado-Caudillo 2002] Alvarado-Caudillo, Y.; Torres, J.C.; Novoa, V.Z.; Jimenez, H.S.; Torres-Guzman, J.C.; Gutierrez-Corona, J.F.; Zazueta-Sandoval, R. Presence and physiologic regulation of alcohol oxidase activity in an indigenous fungus isolated from petroleum-contaminated soils (2002), Appl. Biochem. Biotechnol., 98-100, 243-255.
[Cheng 2005] Cheng, Q.; Sanglard, D.; Vanhanen, S.; Liu, H.T.; Bombelli, P.; Smith, A.; Slabas, A.R. Candida yeast long chain fatty alcohol oxidase is a c-type haemoprotein and plays an important role in long chain fatty acid metabolism (2005), Biochim. Biophys. Acta, 1735, 192-203.
[Ozimek 2005] Ozimek, P.; Veenhuis, M.; van der Klei, I.J. Alcohol oxidase: a complex peroxisomal, oligomeric flavoprotein (2005), FEMS Yeast Res., 5, 975-983.
[Ko 2005] Ko, H.S.; Yokoyama, Y.; Ohno, N.; Okadome, M.; Amachi, S.; Shinoyama, H.; Fujii, T. Purification and characterization of intracellular and extracellular, thermostable and alkali-tolerant alcohol oxidases produced by a thermophilic fungus, Thermoascus aurantiacus NBRC 31693 (2005), J. Biosci. Bioeng., 99, 348-353.
[Isobe 2007a] Isobe, K.; Kawakami, Y. Preparation of convection interaction media isobutyl disc monolithic column and its application to purification of secondary alcohol dehydrogenase and alcohol oxidase (2007), J. Chromatogr. A, 1144, 85-89.
[Srisuk 2006] Srisuk, N.; Limtong, S.; Yurimoto, H.; Sakai, Y.; Kato, N. Physiological study and alcohol oxidase gene(s) of thermotolerant methylotrophic yeasts isolated in Thailand (2006), Kasetsart J. Nat. Sci., 40, 121-135.
[Kondo 2008] Kondo, T.; Morikawa, Y.; Hayashi, N. Purification and characterization of alcohol oxidase from Paecilomyces variotii isolated as a formaldehyde-resistant fungus (2008), Appl. Microbiol. Biotechnol., 77, 995-1002.
[Lopez-Gallego 2007] Lopez-Gallego, F.; Betancor, L.; Hidalgo, A.; Dellamora-Ortiz, G.; Mateo, C.; Fernandez-Lafuente, R.; Guisan, J.M. Stabilization of different alcohol oxidases via immobilization and post immobilization techniques (2007), Enzyme Microb. Technol., 40, 278-284.
[Isobe 2007b] Isobe, K.; Kato, A.; Ogawa, J.; Kataoka, M.; Iwasaki, A.; Hasegawa, J.; Shimizu, S. Characterization of alcohol oxidase from Aspergillus ochraceus AIU 031 (2007), J. Gen. Appl. Microbiol., 53, 177-183.
[Ito 2007] Ito, T.; Fujimura, S.; Uchino, M.; Tanaka, N.; Matsufuji, Y.; Miyaji, T.; Takano, K.; Nakagawa, T.; Tomizuka, N. Distribution, diversity and regulation of alcohol oxidase isozymes, and phylogenetic relationships of methylotrophic yeasts (2007), Yeast, 24, 523-532.
[Isobe 2009] Isobe, K.; Takahashi, T.; Ogawa, J.; Kataoka, M.; Shimizu, S. Production and characterization of alcohol oxidase from Penicillium purpurescens AIU 063 (2009), J. Biosci. Bioeng., 107, 108-112.
[Jadhav 2009] Jadhav, U.; Dawkar, V.; Tamboli, D.; Govindwar, S. Purification and characterization of veratryl alcohol oxidase from Comamonas sp. UVS and its role in decolorization of textile dyes (2009), Biotechnol. Bioprocess Eng., 14, 369-376.
[Kim 2011] Kim, Y.; Rykov, V.; Ashin, V.; Molochkov, N.; Skarga, Y. Thermodynamic behavior and conformational changes of alcohol oxidase from yeast Hansenula polymorpha (2011), Biophysics, 56, 1021-1025.
[Liu 2012] Liu, Y.; Pan, J.; Wei, P.; Zhu, J.; Huang, L.; Cai, J.; Xu, Z. Efficient expression and purification of recombinant alcohol oxidase in Pichia pastoris (2012), Biotechnol. Bioprocess Eng., 17, 693-702.
[Linke 2014] Linke, D.; Lehnert, N.; Nimtz, M.; Berger, R.G. An alcohol oxidase of Phanerochaete chrysosporium with a distinct glycerol oxidase activity (2014), Enzyme Microb. Technol., 61-62, 7-12.
[Koch 2016] Koch, C.; Neumann, P.; Valerius, O.; Feussner, I.; Ficner, R. Crystal structure of alcohol oxidase from Pichia pastoris (2016), PLoS ONE, 11, e0149846.
[Cajnko 2020] Cajnko, M.; Novak, U.; Grilc, M.; Likozar, B. Enzymatic conversion reactions of 5-hydroxymethylfurfural (HMF) to bio-based 2,5-diformylfuran (DFF) and 2,5-furandicarboxylic acid (FDCA) with air Mechanisms, pathways and synthesis selectivity (2020), Biotechnol. Biofuels, 13, 66 .
[Portela 2018] Portela, R.M.C.; Vogl, T.; Ebner, K.; Oliveira, R.; Glieder, A. Pichia pastoris alcohol oxidase 1 (AOX1) core promoter engineering by high resolution systematic mutagenesis (2018), Biotechnol. J., 13, e1700340 .
[Aalbers 2019] Aalbers, F.S.; Fraaije, M.W. Design of artificial alcohol oxidases alcohol dehydrogenase-NADPH oxidase fusions for continuous oxidations (2019), ChemBioChem, 20, 51-56 .
[Takahashi 2019] Takahashi, F.; Igarashi, K.; Takimura, Y.; Yamamoto, T. Elucidation of secondary alcohol metabolism in Starmerella bombicola and contribution of primary alcohol oxidase FAO1 (2019), FEMS Yeast Res., 19, foz012 .